A lipid-related gene of Saccharomyces cerevisiae S288c (LIPID MAPS Proteome Database).

EC Number: 2.7.11.2
Catalytic Activity: ATP + [pyruvate dehydrogenase (acetyl- transferring)] = ADP + [pyruvate dehydrogenase (acetyl- transferring)] phosphate.
Function: Inhibits the mitochondrial pyruvate dehydrogenase complex by phosphorylation of the E1 alpha subunit (PDA1), thus contributing to the regulation of glucose metabolism. {ECO:0000269 PubMed:16319894, ECO:0000269 PubMed:17918780, ECO:0000269 PubMed:18180296}.
Similarity: Belongs to the PDK/BCKDK protein kinase family
Similarity: Belongs to the PDK/BCKDK protein kinase family. {ECO:0000305}.
Similarity: Contains 1 histidine kinase domain
Similarity: Contains 1 histidine kinase domain. {ECO:0000305}.
Subcellular Location: Mitochondrion matrix {ECO:0000269 PubMed:14562095, ECO:0000269 PubMed:16823961, ECO:0000269 PubMed:17918780, ECO:0000269 PubMed:18180296}.
Subunit: Interacts with PKP1
Subunit: Interacts with PKP1. {ECO:0000269 PubMed:18180296}.
Reactome pathways: Metabolism; Pyruvate metabolism; Pyruvate metabolism and Citric Acid (TCA) cycle; Regulation of pyruvate dehydrogenase (PDH) complex; The citric acid (TCA) cycle and respiratory electron transport
GO function: ATP binding (IEA); protein kinase activity (IDA); protein serine/threonine kinase activity (IEA); pyruvate dehydrogenase (acetyl-transferring) kinase activity (IMP)
GO process: carbon utilization (IGI); glucose metabolic process (IEA); negative regulation of catalytic activity (IMP); peptidyl-serine phosphorylation (IMP)
GO component: mitochondrion (IDA)
Domains: Branched-chain alpha-ketoacid dehydrogenase kinase/Pyruvate dehydrogenase kinase, N-terminal; Histidine kinase-like ATPase, C-terminal domain

This is PKP2, Pkp2p (Saccharomyces cerevisiae S288c).